tryptoquivaline
Homo sapiens, Comparative Toxicogenomics Database, MeSH C010522

Tryptoquivaline results in decreased activity of protein:
- ABCG2 (PMID 19505989)

Interactions in context:
- tryptoquivaline inhibits the reaction [ABCB1 protein results in increased export of Doxorubicin] (PMID 18829547)
- tryptoquivaline inhibits the reaction [ABCG2 gene mutant form results in increased export of and results in decreased susceptibility to Mitoxantrone] (PMID 18829547)
- tryptoquivaline inhibits the reaction [ABCG2 protein affects the transport of Acyclovir] (PMID 21859328)
- tryptoquivaline inhibits the reaction [ABCG2 protein affects the uptake of Mitoxantrone] (PMID 15640379)
- tryptoquivaline inhibits the reaction [ABCG2 protein results in decreased susceptibility to Topotecan] (PMID 25058526)
- tryptoquivaline inhibits the reaction [ABCG2 protein results in increased export of and results in decreased susceptibility to Mitoxantrone] (PMID 18829547)
- tryptoquivaline inhibits the reaction [ABCG2 protein results in increased export of bisbenzimide ethoxide trihydrochloride] (PMID 27450509)
- tryptoquivaline inhibits the reaction [ABCG2 protein results in increased export of Methotrexate] (PMID 18829547)
- tryptoquivaline inhibits the reaction [ABCG2 protein results in increased export of Mitoxantrone] (PMID 19428349)
- tryptoquivaline inhibits the reaction [ABCG2 protein results in increased export of moxidectin] (PMID 19428349)
- [tryptoquivaline results in decreased activity of ABCG2 protein] which results in decreased export of Topotecan (PMID 20457140)
- tryptoquivaline inhibits the reaction [butylbenzyl phthalate results in increased secretion of S1PR1 protein] (PMID 27129165)

Effects on cell and tissue processes:
- tryptoquivaline results in decreased methotrexate transport, in HEK293 Cells (PMID 18829547)
- tryptoquivaline promotes the reaction [Methotrexate results in increased positive regulation of cell death], in Precursor Cells, B-Lymphoid, Cell Line, Tumor (PMID 21625222)
- tryptoquivaline results in increased response to antineoplastic agent, in Precursor Cells, B-Lymphoid, Cell Line, Tumor (PMID 21625222)
- tryptoquivaline results in increased response to antineoplastic agent, in Colon, Cell Line, Tumor (PMID 18829547)
- [tryptoquivaline results in increased response to antineoplastic agent] which results in increased susceptibility to Methotrexate, in Precursor Cells, B-Lymphoid, Cell Line, Tumor (PMID 21625222)
- [tryptoquivaline results in increased response to antineoplastic agent] which results in increased susceptibility to Mitoxantrone, in Colon, Cell Line, Tumor (PMID 18829547)
- tryptoquivaline results in decreased xenobiotic export from cell, in HEK293 Cells (PMID 18829547)
- [tryptoquivaline results in decreased xenobiotic export from cell] which results in increased susceptibility to Mitoxantrone, in HEK293 Cells (PMID 18829547)
